1,4-dihydroxy-2-naphthoate biosynthesis in Escherichia coli (strain ATCC 8739 / DSM 1576 / NBRC 3972 / NCIMB 8545 / WDCM 00012 / Crooks)

Class: Quinol/quinone metabolism

Sub-pathway: 1,4-dihydroxy-2-naphthoate from chorismate
Step 2 of 7: 2-succinyl-5-enolpyruvyl-6-hydroxy-3-cyclohexene-1-carboxylate synthase, gene menD (EcolC_1384), UniProt B1IXS2, EC 2.2.1.9
  isochorismate + 2-oxoglutarate + H(+) = 5-enolpyruvoyl-6-hydroxy-2-succinyl-cyclohex-3-ene-1-carboxylate + CO2 [RHEA:25593]
  Cofactors: Mg(2+), Mn(2+), thiamine diphosphate
  Function: Catalyzes the thiamine diphosphate-dependent decarboxylation of 2-oxoglutarate and the subsequent addition of the resulting succinic semialdehyde-thiamine pyrophosphate anion to isochorismate to yield 2-succinyl-5-enolpyruvyl-6-hydroxy-3-cyclohexene-1-carboxylate (SEPHCHC).
  Evidence for the pathway: by sequence model
Step 3 of 7: 2-succinyl-6-hydroxy-2,4-cyclohexadiene-1-carboxylate synthase, gene menH (EcolC_1385), UniProt B1IXS3, EC 4.2.99.20
  5-enolpyruvoyl-6-hydroxy-2-succinyl-cyclohex-3-ene-1-carboxylate = (1R,6R)-6-hydroxy-2-succinyl-cyclohexa-2,4-diene-1-carboxylate + pyruvate [RHEA:25597]
  Evidence for the pathway: by sequence model
Step 4 of 7: o-succinylbenzoate synthase, gene menC (EcolC_1387), UniProt B1IXS5, EC 4.2.1.113
  (1R,6R)-6-hydroxy-2-succinyl-cyclohexa-2,4-diene-1-carboxylate = 2-succinylbenzoate + H2O [RHEA:10196]
  Cofactors: a divalent metal cation
  Evidence for the pathway: by sequence model
